A lipid-related gene of Rattus norvegicus (LIPID MAPS Proteome Database).

Function: Carrier of the growing fatty acid chain in fatty acid biosynthesis
Similarity: Contains 1 acyl carrier domain
KEGG pathways: Alzheimer's disease; Huntington's disease; Metabolic pathways; NADH dehydrogenase (ubiquinone) 1 alpha subcomplex; Non-alcoholic fatty liver disease (NAFLD); Oxidative phosphorylation; Parkinson's disease
Reactome pathways: Metabolism; Respiratory electron transport; Respiratory electron transport, ATP synthesis by chemiosmotic coupling, and heat production by uncoupling proteins.; The citric acid (TCA) cycle and respiratory electron transport
GO process: fatty acid biosynthetic process (IEA)
Domains: Acyl carrier protein (ACP); Acyl carrier protein-like; Phosphopantetheine attachment site

The entry described above is Ndufab1, NADH dehydrogenase (ubiquinone) 1, alpha/beta subcomplex, 1 (Rattus norvegicus).